C1a-C1b:*-C5a:C6a-C6a
KEGG reaction class RC01380 (atom-type changes at the reaction centre, the different atoms and the matched atoms)

Substrate-product pairs:
- Acetate / Oxaloacetate

Reactions:
- Oxaloacetate + H2O <=> Oxalate + Acetate (R00338)
